Curated chemical-gene interactions, Comparative Toxicogenomics Database
Organism: Rattus norvegicus

The compound results in increased expression of protein:
- Bax, Cyp2e1, Gclc, Hmox1, Nfe2l2 (PMID 31585129)

The compound results in increased expression of mRNA:
- Cyp2e1, Gclc, Hmox1, Nfe2l2, Sp1 (PMID 31585129)

The compound results in decreased expression of protein:
- Slc1a2, Slc1a3 (PMID 27596522)
- Bcl2 (PMID 31585129)

The compound results in decreased expression of mRNA:
- Glul, Slc1a3 (PMID 27596522)

The compound results in increased phosphorylation of protein:
- Mapk1, Mapk3 (PMID 31585129)

Interactions in context:
- allyl sulfide inhibits the reaction [the compound results in decreased expression of BCL2 protein] (PMID 31585129)
- allyl sulfide inhibits the reaction [the compound results in increased expression of CYP2E1 mRNA] (PMID 31585129)
- allyl sulfide inhibits the reaction [the compound results in increased expression of CYP2E1 protein] (PMID 31585129)
- Ascorbic Acid inhibits the reaction [the compound results in increased expression of CYP2E1 mRNA] (PMID 31585129)
- Ascorbic Acid inhibits the reaction [the compound results in increased expression of CYP2E1 protein] (PMID 31585129)
- mithramycin A inhibits the reaction [the compound results in increased expression of CYP2E1 mRNA] (PMID 31585129)
- mithramycin A inhibits the reaction [the compound results in increased expression of CYP2E1 protein] (PMID 31585129)
- SCH772984 inhibits the reaction [the compound results in increased expression of CYP2E1 mRNA] (PMID 31585129)
- SCH772984 inhibits the reaction [the compound results in increased expression of CYP2E1 protein] (PMID 31585129)
- allyl sulfide inhibits the reaction [the compound results in increased expression of GCLC mRNA] (PMID 31585129)
- allyl sulfide inhibits the reaction [the compound results in increased expression of GCLC protein] (PMID 31585129)
- Ascorbic Acid inhibits the reaction [the compound results in increased expression of GCLC mRNA] (PMID 31585129)
- Ascorbic Acid inhibits the reaction [the compound results in increased expression of GCLC protein] (PMID 31585129)
- the compound results in decreased expression of and results in decreased activity of GLUL protein (PMID 27596522)
- allyl sulfide inhibits the reaction [the compound results in increased expression of HMOX1 mRNA] (PMID 31585129)
- allyl sulfide inhibits the reaction [the compound results in increased expression of HMOX1 protein] (PMID 31585129)
- Ascorbic Acid inhibits the reaction [the compound results in increased expression of HMOX1 mRNA] (PMID 31585129)
- Ascorbic Acid inhibits the reaction [the compound results in increased expression of HMOX1 protein] (PMID 31585129)
- allyl sulfide inhibits the reaction [the compound results in increased phosphorylation of MAPK1 protein] (PMID 31585129)
- Ascorbic Acid inhibits the reaction [the compound results in increased phosphorylation of MAPK1 protein] (PMID 31585129)
- allyl sulfide inhibits the reaction [the compound results in increased phosphorylation of MAPK3 protein] (PMID 31585129)
- Ascorbic Acid inhibits the reaction [the compound results in increased phosphorylation of MAPK3 protein] (PMID 31585129)
- allyl sulfide inhibits the reaction [the compound results in increased expression of NFE2L2 mRNA] (PMID 31585129)
- allyl sulfide inhibits the reaction [the compound results in increased expression of NFE2L2 protein] (PMID 31585129)
- Ascorbic Acid inhibits the reaction [the compound results in increased expression of NFE2L2 mRNA] (PMID 31585129)
- Ascorbic Acid inhibits the reaction [the compound results in increased expression of NFE2L2 protein] (PMID 31585129)
- the compound results in increased expression of and results in increased phosphorylation of SP1 protein (PMID 31585129)
- SCH772984 inhibits the reaction [the compound results in increased expression of and results in increased phosphorylation of SP1 protein] (PMID 31585129)
- SCH772984 inhibits the reaction [the compound results in increased expression of SP1 mRNA] (PMID 31585129)

Effects on cell and tissue processes:
- allyl sulfide inhibits the reaction [the compound results in increased apoptotic process], in Cerebral Cortex, Astrocytes, Cells, Cultured (PMID 31585129)
- Ascorbic Acid inhibits the reaction [the compound results in increased apoptotic process], in Cerebral Cortex, Astrocytes, Cells, Cultured (PMID 31585129)
- the compound results in increased apoptotic process, in Cerebral Cortex, Astrocytes, Cells, Cultured (PMID 31585129)
- the compound results in decreased ATP biosynthetic process, in Cerebral Cortex, Astrocytes, Cells, Cultured (PMID 27596522)
- the compound results in decreased ATP hydrolysis activity, in Cerebral Cortex, Astrocytes, Cells, Cultured (PMID 27596522)
- the compound results in increased cell death, in Cerebral Cortex, Astrocytes, Cells, Cultured (PMID 27596522)
- the compound results in decreased cell population proliferation, in Cerebral Cortex, Astrocytes, Cells, Cultured (PMID 27596522)
- allyl sulfide inhibits the reaction [[the compound results in increased lipid catabolic process] which results in increased abundance of Malondialdehyde], in Cerebral Cortex, Astrocytes, Cells, Cultured (PMID 31585129)
- Ascorbic Acid inhibits the reaction [[the compound results in increased lipid catabolic process] which results in increased abundance of Malondialdehyde], in Cerebral Cortex, Astrocytes, Cells, Cultured (PMID 31585129)
- the compound results in increased lipid catabolic process, in Cerebral Cortex, Astrocytes, Cells, Cultured (PMID 31585129)
- [the compound results in increased lipid catabolic process] which results in increased abundance of Malondialdehyde, in Cerebral Cortex, Astrocytes, Cells, Cultured (PMID 31585129)
- allyl sulfide inhibits the reaction [the compound results in increased reactive oxygen species biosynthetic process], in Cerebral Cortex, Astrocytes, Cells, Cultured (PMID 31585129)
- Ascorbic Acid inhibits the reaction [the compound results in increased reactive oxygen species biosynthetic process], in Cerebral Cortex, Astrocytes, Cells, Cultured (PMID 31585129)
- the compound results in increased reactive oxygen species biosynthetic process, in Cerebral Cortex, Astrocytes, Cells, Cultured (PMID 27596522, 31585129)
- allyl sulfide inhibits the reaction [the compound affects regulation of mitochondrial membrane potential], in Cerebral Cortex, Astrocytes, Cells, Cultured (PMID 31585129)
- the compound affects regulation of mitochondrial membrane potential, in Cerebral Cortex, Astrocytes, Cells, Cultured (PMID 27596522, 31585129)

Compound: Ethylene Chlorohydrin (MeSH D005023)
